# MYB12 regulon

Organism: Arabidopsis thaliana
Source: PlantRegMap

Targets (1):
- F3H (AT3G51240), flavanone 3-hydroxylase: FunTFBS, literature, motif, motif_CE, motif_DGF (seedling)

Regulator gene: AT2G47460, myb domain protein 12
